Synaptic Dysfunction in Neurodevelopmental Disorders Associated with Autism and Intellectual Disabilities.
Synaptic Dysfunction in Neurodevelopmental Disorders Associated with Autism and Intellectual Disabilities. Huda Y. Zoghbi, et al. Cold Spring Harb Perspect Biol. 2012 Mar;4(3):a009886. PMC3282414, F2

(A) Schematic of a neuron and axonal-dendritic synapse that depict examples of cellular localization of the various types of defects in ASD/ID. (B) A signaling pathway at the excitatory synapses that couples activity as registered by the release of glutamate to local control of protein synthesis. Disruption of the gene products indicated in the colored boxes greatly increases the risk of ASD/ID. Syndromic disorders with increased prevalence of ASD include Phelan-McDermid Syndrome (SHANK3); Noonan syndrome (RAF1, MEK1); Neurofibromatosis type 1 (NF1); Costello syndrome (H-Ras, MEK1); Cowden syndrome (PTEN); Cardio-facio-cutaneous (CFC) syndrome (MEK1/2); Tuberous sclerosis complex (TSC1/2); Fragile X syndrome (FMRP); Angelman syndrome (AS UBE3a); Rett syndrome (RTT–MeCP2); and Rubinstein-Taybi syndrome (RTS–CREB binding protein, p300). Rare, nonsyndromic ASDs include NLGN3/4 and NRXN1; ID/ASD: SHANK2.

Candidate Homo sapiens genes, from OCR of the figure and alias matching: MECP2, HRAS, NF1, SHANK3, PTEN, PDK1, PDK2, MTOR, SHANK2, ARC
